# propionyl-CoA:succinate CoA transferase (Uncharacterized protein ygfH, ygfH, UniProt P52043)

Organism: Escherichia coli K-12
EC: 2.8.3.-

## Reactions catalysed
Propionyl-CoA + Succinic acid <=> Propionic acid + Succinyl-CoA

## Function
Involved in catalytic activity. Specific function unknown.